Organism: Homo sapiens

Ligands in cell-cell communication lists:
1. MPZ (Myelin protein P0): listed by Cellinker (via LIANA), NicheNet v2
2. ANGPTL2 (Angiopoietin-related protein 2): listed by ConnectomeDB2025; PMID 22660330
3. ANGPTL5 (Angiopoietin-related protein 5): listed by ConnectomeDB2025; PMID 22660330
4. LDLR (Low-density lipoprotein receptor): listed by Cellinker (via LIANA)
5. MOG (Myelin-oligodendrocyte glycoprotein): listed by Cellinker (via LIANA)
6. PILRA (Paired immunoglobulin-like type 2 receptor alpha): listed by Cellinker (via LIANA)
7. TNFRSF12A (Tumor necrosis factor receptor superfamily member 12A): listed by Cellinker (via LIANA)
8. TYRO3 (Tyrosine-protein kinase receptor TYRO3): listed by Cellinker (via LIANA)

Receptor: LILRB5
Protein name: Leukocyte immunoglobulin-like receptor subfamily B member 5